Reaction: NADH (MNXM10) + decanal (MNXM7260) = (R)-linalool (MNXM1106989) + NAD(+) (MNXM8)
Not balanced or not checked.
Compounds:
- NADH (MNXM10; chebi:57945), C21H27N7O14P2, charge -2, SMILES NC(=O)C1=CN([C@@H]2O[C@H](COP(=O)([O-])OP(=O)([O-])OC[C@H]3O[C@@H](N4C=NC5=C4N=CN=C5N)[C@H](O)[C@@H]3O)[C@@H](O)[C@H]2O)C=CC1
- decanal (MNXM7260; chebi:31457), C10H20O, charge 0, SMILES CCCCCCCCCC=O
- (R)-linalool (MNXM1106989; chebi:28), C10H18O, charge 0, SMILES C=C[C@](C)(O)CCC=C(C)C
- NAD(+) (MNXM8; chebi:57540), C21H26N7O14P2, charge -1, SMILES NC(=O)C1=CC=C[N+]([C@@H]2O[C@H](COP(=O)([O-])OP(=O)([O-])OC[C@H]3O[C@@H](N4C=NC5=C4N=CN=C5N)[C@H](O)[C@@H]3O)[C@@H](O)[C@H]2O)=C1

The same reaction in each source database:
- ModelSEED: NAD + 3 H+ + (-)-Linalool = NADH + Decanal

Names: alcohol dehydrogenase [NAD(P)+]; ALCOHOL-DEHYDROGENASE-NADP+-RXN.c.metaexp.CPD-8490_CPD-8996_NAD_NADH; alcohol dehydrogenase [NAD(P)]; alcohol:NAD(P)+ oxidoreductase; aldehyde reductase (NADPH/NADH); retinal reductase; alcohol dehydrogenase [NAD(P)(+)]
EC numbers: 1.1.1.71 (alcohol dehydrogenase [NAD(P)(+)])
Source identifiers: ModelSEED rxn36205
MetaNetX MNXR181531
